A compound

## Properties
- Formula: C19H21NO4
- Exact mass: 327.1471
- Mol weight: 327.37

Name of this compound: Naloxone
KEGG compound C07252

## Comment
- Same as: D08249

## Cross-references
- CAS: 465-65-6
- PubChem: 9461
- ChEBI: 7459
- PDB-CCD: A1APV[PDBj]
- NIKKAJI: J5.894G
